13q12.12 copy number variation
Organism: Homo sapiens. WikiPathways WP5406.
Classified as: chromosomal deletion syndrome; chromosomal duplication syndrome; disease pathway

Copy number variations in the region 13q12.12 (exact position: chr13:23555358-24884622 (GRCh37), numbers from Kirov et al. 2014 10.1016/j.biopsych.2013.07.022  and literature cited there) are rare, pathological mutations in the human genome. It is a risk variation for neuropsychiatric diseases like schizophrenia (Kirov et al. 2014, 10.1016/j.biopsych.2013.07.022) and with the presence of SACS it harbors a gene known for causing Spastic ataxia (MIM # 270550).

Steps of the pathway (the order is not curated; it follows the arrows of the diagram):
1. SGCG binds FLNC (PMID 10629222)
2. SGCG binds SGCA:SSPN:DAG1:SGCD:Dystrophin glycoprotein complex:DMD:SNTB1:SGCB:DTNA:SNTA1:SGCG complex (PMID 10714584, 8968750)
3. SACS inhibits ATXN1 (PMID 19208651)
4. SACS stimulates Hsp70 chaperone machinery (PMID 19208651)
5. MIPEP leads to Mitochondrial peptidase cleaves proteins to mature size
6. C1QTNF9B binds C1QTNF9 (PMID 19666007)
7. C1QTNF9B binds ADIPOQ (PMID 19666007)
8. TNFRSF19 stimulates (TRAF3, TRAF2, TRAF1, TRAF5) (PMID 10809768)
9. TNFRSF19 stimulates (RTN4R, LINGO1) (PMID 15694321)
10. (TRAF3, TRAF2, TRAF1, TRAF5) stimulates JNK pathway (MAPK8, MAPK9) (PMID 10809768)
11. JNK pathway (MAPK8, MAPK9) stimulates [Apoptosis]
12. (RTN4R, LINGO1) inhibits Neurite outgrowth (PMID 15694321)
13. SPATA13 stimulates GDP (PMID 17145773)
14. GDP stimulates RHOA (PMID 17145773)
15. GDP stimulates RAC1 (PMID 17145773, 17599059)
16. GDP stimulates CDC42 (PMID 17145773, 17599059)
17. MAG binds RTN4R
18. RTN4 stimulates RTN4R

Also drawn, without a connecting line: LINC00362; LINC00327; LINC00352; MIR2276

Gene products (36): LINC00362, LINC00327, LINC00352, MIR2276, SACS, RTN4R, MIPEP, ATXN1, MAPK8, TRAF3, RAC1, SPATA13, CDC42, SGCA, C1QTNF9B, TNFRSF19, SSPN, DAG1, RTN4, SGCD, TRAF2, DMD, RHOA, MAG, TRAF1, ADIPOQ, SNTB1, C1QTNF9, LINGO1, MAPK9, SGCB, FLNC, TRAF5, SGCG, DTNA, SNTA1

Small molecules: GDP (CHEBI:17552)

Linked pathways: Apoptosis
Diagram labels: chr13:23555358
Notes on components:
- Dystrophin glycoprotein complex: Complex portal
References:
- Kawasaki Y et al. (2007) Identification and characterization of Asef2, a guanine-nucleotide exchange factor specific for Rac1 and Cdc42. Oncogene. PMID 17599059
- Parfitt DA et al. (2009) The ataxia protein sacsin is a functional co-chaperone that protects against polyglutamine-expanded ataxin-1. Hum Mol Genet. PMID 19208651
- Peterson JM et al. (2009) CTRP8 and CTRP9B are novel proteins that hetero-oligomerize with C1q/TNF family members. Biochem Biophys Res Commun. PMID 19666007
- Eby MT et al. (2000) TAJ, a novel member of the tumor necrosis factor receptor family, activates the c-Jun N-terminal kinase pathway and mediates caspase-independent cell death. J Biol Chem. PMID 10809768
- Hamann MJ et al. (2007) Asef2 functions as a Cdc42 exchange factor and is stimulated by the release of an autoinhibitory module from a concealed C-terminal activation element. Mol Cell Biol. PMID 17145773
- Thompson TG et al. (2000) Filamin 2 (FLN2): A muscle-specific sarcoglycan interacting protein. J Cell Biol. PMID 10629222
- Nowak KJ et al. (2000) Severe gamma-sarcoglycanopathy caused by a novel missense mutation and a large deletion. Neuromuscul Disord. PMID 10714584
- Chew A et al. (1997) Cloning, expression, and chromosomal assignment of the human mitochondrial intermediate peptidase gene (MIPEP). Genomics. PMID 9073519
- Vainzof M et al. (1996) The sarcoglycan complex in the six autosomal recessive limb-girdle muscular dystrophies. Hum Mol Genet. PMID 8968750
- Park JB et al. (2005) A TNF receptor family member, TROY, is a coreceptor with Nogo receptor in mediating the inhibitory activity of myelin inhibitors. Neuron. PMID 15694321